Possible Homo sapiens genes, matched automatically to the figure's text: SI, CHP1, CDS1, WEE1

Caption: PPD proteins and Dicer are proposed to function in three different pathways. On the right-hand side of the diagram, si/miRNA-dependent functions of Dicer and PPD proteins are illustrated. si/miRNA-directed mRNA cleavage or translational repression does not require Chp1 and Tas1-like proteins and is proposed to occur in the cytoplasm. In contrast, the heterochromatin-specific functions take place in the nucleus. On the left-hand side, we outline a model to account for the cell cycle functions of Dicer and PPD proteins. DNA damage or inhibition of replication results in a cascade of signalling events that lead to cell-cycle arrest via a Cdc2-dependent checkpoint. Although the exact points of PPD or Dicer proteins action along this pathway are unknown (red arrows), it is thought that these functions are independent of si/miRNAs. In contrast, RISC-mediated mRNA degradation and translational suppression (green arrows) require Dicer-dependent si/miRNA production and their inclusion into RISC or RISC-like complexes. Likewise, heterochromatin formation (purple arrows) requires the production and inclusion of si/miRNAs into a specialized complex named RITS. Association of RITS with chromatin results in methylation of histone H3 Lys9, followed by Swi6 binding and subsequent spreading of silencing to neighbouring regions.
Paper: Exploring the functions of RNA interference pathway proteins: some functions are more RISCy than others?. Katarzyna Jaronczyk, et al. Biochem J. 2005 May 1;387(Pt 3):561-571. PMC1134985, F3
Pathway figure: Exploring the functions of RNA interference pathway proteins: some functions are more RISCy than others?
